# Vesencumab (USAN/INN)
KEGG drug D10494

[Properties]
* Formula: C6430H9948N1708O2016S48
* Exact mass: 144883.5011
* Mol weight: 144973.23
* Type: Peptide Monoclonal antibody
* Sequence: (Heavy chain) EVQLVESGGG LVQPGGSLRL SCAASGFTFS SYAMSWVRQA PGKGLEWVSQ ISPAGGYTNY ADSVKGRFTI SADTSKNTAY LQMNSLRAED TAVYYCARGE LPYYRMSKVM DVWGQGTLVT VSSASTKGPS VFPLAPSSKS TSGGTAALGC LVKDYFPEPV TVSWNSGALT SGVHTFPAVL QSSGLYSLSS VVTVPSSSLG TQTYICNVNH KPSNTKVDKK VEPKSCDKTH TCPPCPAPEL LGGPSVFLFP PKPKDTLMIS RTPEVTCVVV DVSHEDPEVK FNWYVDGVEV HNAKTKPREE QYNSTYRVVS VLTVLHQDWL NGKEYKCKVS NKALPAPIEK TISKAKGQPR EPQVYTLPPS REEMTKNQVS LTCLVKGFYP SDIAVEWESN GQPENNYKTT PPVLDSDGSF FLYSKLTVDK SRWQQGNVFS CSVMHEALHN HYTQKSLSLS PGK (Light chain) DIQMTQSPSS LSASVGDRVT ITCRASQYFS SYLAWYQQKP GKAPKLLIYG ASSRASGVPS RFSGSGSGTD FTLTISSLQP EDFATYYCQQ YLGSPPTFGQ GTKVEIKRTV AAPSVFIFPP SDEQLKSGTA SVVCLLNNFY PREAKVQWKV DNALQSGNSQ ESVTEQDSKD STYSLSSTLT LSKADYEKHK VYACEVTHQG LSSPVTKSFN RGEC (Disulfide bridge: H22-H96, H150-H206, H226-L214, H232-H'232, H235-H'235, H267-H327, H373-H431, H'22-H'96, H'150-H'206, H'226-L'214, H'267-H'327, H'373-H'431, L23-L88, L134-L194, L'23-L'88, L'134-L'194)

[Efficacy]
* Antineoplastic, Anti-neuropilin 1 antibody

[Targets]
* NRP1 (CD304)

[Pathways of the targets]
* Axon guidance (hsa04360)

[Classification]
* Target-based classification of drugs > Cell surface molecules and ligands > Other cell surface molecules > CD molecules > NRP1 (CD304)

[Comment]
* Treatment of solid malignancies

[Cross-references]
* CAS: 1205533-60-3
* PubChem: 172232587
